Pathway figure: Pathological Mechanisms of Retinal Neovascularization
Paper: Inhibition of retinal neovascularization by Dendrobium polysaccharides: a review. Dan Liu, et al. Front Pharmacol. 2025;16(NA). PMC12256514, F1
Text mining of the figure suggests these Homo sapiens genes: VEGFB, VEGFA, TLR4, ICAM1, VCAM1, FOXO1

Caption: The Pathological Mechanisms of Retinal Neovascularization. The formation of retinal neovascularization (RNV) is driven by a multi-factorial cascade reaction, triggered by a vicious cycle of hypoxia, inflammation, and oxidative stress. The key mechanisms include: 1. The ischemic and hypoxic microenvironment activates the VEGF/VEGFR2 signaling axis via HIF-1α, in conjunction with the imbalance of AngII/Tie2 and disruption of the PDGF-B/PDGFRβ pathway, promoting endothelial cell proliferation, migration, and lumen formation while compromising the integrity of the blood-retinal barrier (BRB). 2. Chronic inflammation (mediated by NF-κB and the release of IL-6, TNF-α) and ROS bursts enhance HIF-1α stability and upregulate VEGF expression, further exacerbating endothelial cell activation and vascular leakage, thus intensifying the vicious cycle of worsening hypoxia → amplified inflammation → oxidative damage. 3. Polarization of M2 macrophages (secreting VEGF and IL-10) and abnormal recruitment of microglial cells release pro-angiogenic factors, which, in conjunction with the loss of pericytes, contribute to vascular instability and promote pathological angiogenesis. 4. Pericyte apoptosis, through the FOXO1-AngII positive feedback loop, increases endothelial cell sensitivity to VEGF, accelerating the formation of non-perfused areas and vascular leakage, ultimately leading to fibrosis and tractional retinal detachment
